Gene list: FE-REDUCTION_AND_FE_TRANSPORT
Species: Arabidopsis thaliana
Database: PlantGSEA
Description: Fe(III)-reduction and Fe(II) transport
Collection: other

Genes (12):
ACYB-2, AT1G26100, CYB-1, FRO1, FRO2, FRO3, FRO4, FRO5, FRO7, FRO8, IRT1, IRT2
